WNK2 (WNK lysine deficient protein kinase 2)
Homo sapiens, PhosphoSitePlus kinase-substrate dataset

Notation: residue and position, then seven residues on each side, with modifiable residues in lower case

Substrates (2):
- WNK1 (WNK lysine deficient protein kinase 1): S382 kRAsFAKsVIGTPEF in Pkinase (in vitro)
- STK39 (serine/threonine kinase 39): T354 IEkLLtRtPDIAQRA (in vivo); S371 VRRVPGssGHLHKTE (in vivo)
